Pathway figure: Map of lipid metabolic pathways in C
Paper: Construction of Global Acyl Lipid Metabolic Map by Comparative Genomics and Subcellular Localization Analysis in the Red Alga Cyanidioschyzon merolae. Natsumi Mori, et al. Front Plant Sci. 2016;7:958. PMC4928187, F2
Text mining of the figure suggests these Homo sapiens genes: MTAP, LPA, PGP, SOD1, ECT, SCD, ACY1, PSD, PC

Caption: A map of lipid metabolic pathways in C. merolae based on the results of subcellular localization analysis. This pathway map was created based on the results of subcellular localization analysis (Figure , Supplementary Figures ). Enzyme name is indicated in blue. Locus tag of the genes encoded in the nuclear and the plastid genomes are shown in red and green, respectively. Fatty acids are represented by a combination of the number of carbon atom [X] and the number of double bonds [Y], such as X:Y. The number in the parenthesis indicates position of double bonds. Dashed line indicates flow of transport of substrates. In the plastidic fatty acid synthesis, it is possible that acetyl-CoA:ACP acetyltransferase (ACAT) converts acetyl-CoA to acetyl-ACP in the initial condensation reaction (see Discussion), although putative ACAT was not detected from the genomic data in C. merolae. Some enzymes related to mitochondrial fatty acid synthesis, mitochondrial enoyl-CoA reductase (mtEAR), mitochondrial 3-hydroxyacyl-ACP dehydratase (mtHAD), and mitochondrial 3-ketoacyl-ACP reductase (mtKAR), have not been identified either in plants or in C. merolae. In the synthesis of glycolipids and PG, phosphatidylglycerolphosphate phosphatase was not detected in the genomic data of C. merolae. No PAP candidates were localized in the plastid in C. merolae. Putative FAD4 enzyme is included in this figure, although its localization could not be experimentally determined. In C. merolae, linoleoyl-CoA is synthesized in the ER, and then is transferred to the plastid, but this transport system is largely unknown (dotted lines). Abbreviations: acyl-ACP, acyl-acyl carrier protein; acyl-CoA, acyl-coenzyme A; CDP-DAG, CDP-diacylglycerol; DAG, diacylglycerol; DGDG, digalactosyldiacylglycerol; FA, fatty acid; G3P, glycerol-3-phosphate; LPA, lysophosphatidic acid; LPL, lysophospholipid; MGDG, monogalactosyldiacylglycerol; PA, phosphatidic acid; PC, phosphatidylcholine; PE, phosphatidylethanolamine; PG, phosphatidylglycerol; PGP, phosphatidylglycerolphosphate; PI, phosphatidylinositol; PL, phospholipid; PS, phosphatidylserine; SQDG, sulfoquinovosyldiacylglycerol; TAG, triacylglycerol. Abbreviated names of enzyme and genes are shown according to Table , Supplementary Table .
